MADCAM1
Organism: Homo sapiens
Protein name: Mucosal addressin cell adhesion molecule 1

Receptors in cell-cell communication lists:
1. CD44 (CD44 antigen): listed by CellTalkDB, ConnectomeDB2025, LIANA consensus, LRdb, NicheNet v1, NicheNet v2, OmniPath ligrecextra, Ramilowski 2015, connectomeDB2020, iTALK; plasma membrane ligand; literature supported; predicted; PMID 2474557
2. ITGA4 (Integrin alpha-4): listed by CellTalkDB, ConnectomeDB2025, HPMR (via LIANA), LRdb, NicheNet v1, NicheNet v2, OmniPath ligrecextra, Ramilowski 2015, connectomeDB2020, iTALK; plasma membrane ligand; literature supported; stimulation; PMID 10702270, 8600538, 9873398, 29789438, 9233649, 15958805, 7687523, 12100519
3. ITGB7 (Integrin beta-7): listed by CellTalkDB, ConnectomeDB2025, HPMR (via LIANA), LRdb, NicheNet v1, NicheNet v2, OmniPath ligrecextra, Ramilowski 2015, connectomeDB2020, iTALK; plasma membrane ligand; literature supported; stimulation; PMID 8600538, 9233649, 29789438, 15958805, 7687523, 12100519
4. ITGA4+ITGB7: listed by CellChatDB (via LIANA), CellChatDB v2, CellPhoneDB (via LIANA), Cellinker (via LIANA), ICELLNET (via LIANA), LIANA consensus; MADCAM signalling; cell-cell contact; KEGG: hsa04514; PMID 7517418
5. ITGB7+ITGA4: listed by CellPhoneDB v5, ICELLNET v2; adhesion-adhesion; Cell adhesion; PMID 20118278
6. SIGLEC7 (Sialic acid-binding Ig-like lectin 7): listed by Cellinker (via LIANA), NicheNet v2